# Fenoldopam (INN)
KEGG drug D07946
Also called: Carlacor (TN)

Properties
  Formula: C16H16ClNO3
  Exact mass: 305.0819
  Mol weight: 305.75

Efficacy
  Antihypertensive, Diuretic, Dopamine D1 receptor agonist

Targets
  DRD1

Pathways of the targets
  Calcium signaling pathway (hsa04020)
  Neuroactive ligand-receptor interaction (hsa04080)
  Dopaminergic synapse (hsa04728)

Class
  Neuropsychiatric agent
  DG01472  Dopamine agonist
  DG01467  Dopamine D1-receptor agonist

Classification
  Anatomical Therapeutic Chemical (ATC) classification > C CARDIOVASCULAR SYSTEM > C01 CARDIAC THERAPY > C01C CARDIAC STIMULANTS EXCL. CARDIAC GLYCOSIDES > C01CA Adrenergic and dopaminergic agents > C01CA19 Fenoldopam
  Drug groups > Neuropsychiatric agent > DG01472  Dopamine agonist > DG01467  Dopamine D1-receptor agonist > DG00226  Fenoldopam
  Target-based classification of drugs > G Protein-coupled receptors > Rhodopsin family > Dopamine > DRD1

Comment
  Same as: C07693
  ATC code: C01CA19
  Chemical structure group: DG00226

Cross-references
  CAS: 67227-56-9
  PubChem: 96024641
  ChEBI: 5002
  LigandBox: D07946
  NIKKAJI: J23.754J
